Medazepam
KEGG drug group DG00909

Class:
Neuropsychiatric agent
DG01567  GABA-A receptor agonist
DG01914  Anxiolytics, benzodiazepine derivatives

Members:
D01292  Medazepam (JP18/INN)  <JP>
D04882  Medazepam hydrochloride (USAN)

Comment:
ATC code: N05BA03
